# Glycosaminoglycan biosynthesis, linkage tetrasaccharide
KEGG network element N01574, Homo sapiens
Type: Reference

## Definition
Protein-Ser -- XYLT1/2 >> B4GALT7 >> B3GALT6 >> B3GAT3 -> G00157

## Steps
1. Protein-Ser ([Protein]-L-serine) is converted or moved to G00157 ((Gal)2 (GlcA)1 (Xyl)1 (Ser)1) by XYLT1/2 (XYLT1, XYLT2), then B4GALT7, then B3GALT6, then B3GAT3.

## Metabolites
* [Protein]-L-serine (C02189)
* G00157

## Genes
* XYLT1; xylosyltransferase 1 (GeneID 64131)
* XYLT2; xylosyltransferase 2 (GeneID 64132)
* B4GALT7; beta-1,4-galactosyltransferase 7 (GeneID 11285)
* B3GALT6; beta-1,3-galactosyltransferase 6 (GeneID 126792)
* B3GAT3; beta-1,3-glucuronyltransferase 3 (GeneID 26229)

## Network maps
* Glycosaminoglycan biosynthesis (nt06029)

## Pathways
* Glycosaminoglycan biosynthesis - chondroitin sulfate / dermatan sulfate (hsa00532)
* Glycosaminoglycan biosynthesis - heparan sulfate / heparin (hsa00534)

## References
* Mizumoto S and Yamada S. Congenital Disorders of Deficiency in Glycosaminoglycan Biosynthesis. Front Genet 12:717535 (2021) doi:10.3389/fgene.2021.717535
